Type: complex
Organism: Homo sapiens

Curated causal relations that act on it:
RRAGB (Ras-related GTP-binding protein B) is a component of [this complex].
  Evidence (PMID 20381137; Homo sapiens): Mammals express four Rag proteins—RagA, RagB, RagC, and RagD—that form heterodimers consisting of RagA or RagB with RagC or RagD. RagA and RagB, like RagC and RagD, are highly similar to each other and are functionally redundant

RRAGD (Ras-related GTP-binding protein D) is a component of [this complex].
  Evidence (PMID 20381137; Homo sapiens): Mammals express four Rag proteins—RagA, RagB, RagC, and RagD—that form heterodimers consisting of RagA or RagB with RagC or RagD. RagA and RagB, like RagC and RagD, are highly similar to each other and are functionally redundant

Regulated entity: RAGBD
Identifier: SIGNOR-C116
Members: RRAGB, RRAGD